N-cadherin signaling events
Signed pathway graph from NCI-PID. Organism: Homo sapiens.

- GTP activates or gives rise to (+) RhoA/GTP; RAC1-CDC42/GTP; GDP; PAK1
- CALM1 is released or formed from GAP43/CaM
- N-cadherin/p120 catenin/beta catenin/alpha catenin activates or gives rise to (+) N-cadherin/Ca2+/p120 catenin/beta catenin/alpha catenin
- RAC1-CDC42/GDP activates or gives rise to (+) GDP; RAC1-CDC42/GTP
- RAC1/GDP activates or gives rise to (+) GDP; PAK1
- RhoA/GDP activates or gives rise to (+) GDP; RhoA/GTP
- adherens junction assembly activates or gives rise to (+) RhoA/GTP; RAC1-CDC42/GTP
- homophilic cell adhesion activates or gives rise to (+) N-cadherin/Ca2+/p120 catenin/beta catenin-gamma catenin/alpha catenin; N-cadherin/Ca2+/p120 catenin/beta catenin/alpha catenin
- DAGLA-DAGLB activates or gives rise to (+) 2-AG
- DCTN1 activates or gives rise to (+) GJA1
- KIF5B activates or gives rise to (+) N-cadherin/p120 catenin/beta catenin-gamma catenin/alpha catenin
- N-cadherin/p120 catenin/beta catenin/alpha catenin/LRP5/Axin1 is a complex of AXIN1, LRP5, N-cadherin/p120 catenin/beta catenin/alpha catenin
- N-cadherin/p120 catenin/beta catenin/alpha catenin/LRP5/Axin1 suppresses (-) osteoblast differentiation (process)
- MAPRE1 activates or gives rise to (+) GJA1
- PI-4-P activates or gives rise to (+) PI-4-5-P2
- calcium channel activity activates or gives rise to (+) Ca2+
- microtubule binding activates or gives rise to (+) N-cadherin/p120 catenin/beta catenin-gamma catenin/alpha catenin
- microtubule plus-end binding activates or gives rise to (+) GJA1
- receptor clustering activates or gives rise to (+) FGFR1
- PI-4-5-P2 activates or gives rise to (+) DAG; IP3; GSN
- PI-4-5-P2 promotes (+) regulation of cell-cell adhesion (process); actin filament polymerization (process)
- DAG activates or gives rise to (+) 2-AG
- 2-AG activates or gives rise to (+) CNR1
- CNR1 activates or gives rise to (+) voltage-gated calcium channel complex
- voltage-gated calcium channel complex activates or gives rise to (+) Ca2+
- Ca2+ activates or gives rise to (+) N-cadherin/Ca2+/p120 catenin/beta catenin-gamma catenin/alpha catenin; N-cadherin/Ca2+/p120 catenin/beta catenin/alpha catenin; GSN
- GSN promotes (+) regulation of cell-cell adhesion (process); actin filament polymerization (process)
- CTNNB1 is released or formed from N-cadherin/Ca2+/p120 catenin/beta catenin/alpha catenin
- CTNNA1 is released or formed from N-cadherin/Ca2+/p120 catenin/beta catenin/alpha catenin
- CTNND1 is released or formed from N-cadherin/Ca2+/p120 catenin/beta catenin/alpha catenin
- CaM/Ca2+ is a complex of CALM1, Ca2+
- CaM/Ca2+ activates or gives rise to (+) CaMK
- CaMK promotes (+) axonogenesis (process)
- GAP43 is released or formed from Ca2+, GAP43/CaM
- N-cadherin/Ca2+/p120 catenin/beta catenin-gamma catenin/alpha catenin activates or gives rise to (+) Ca2+; RhoA/GTP; GJA1; PAK1; N-cadherin/p120 catenin/beta catenin-gamma catenin/alpha catenin; FGFR1; FER; PIP5K1C; GRIA2; PI3K
- N-cadherin/Ca2+/p120 catenin/beta catenin-gamma catenin/alpha catenin inhibits (-) RAC1-CDC42/GTP
- N-cadherin/Ca2+/p120 catenin/beta catenin-gamma catenin/alpha catenin promotes (+) endothelial cell proliferation (process); regulation of synapse organization (process); regulation of short-term neuronal synaptic plasticity (process); protein transport into membrane raft (process); long-term synaptic potentiation (process); cortical microtubule organization (process); regulation of synaptic plasticity (process); axon guidance (process); cardiac muscle tissue morphogenesis (process); synaptic vesicle fusion to presynaptic membrane (process)
- PI3K activates or gives rise to (+) PAK1
- PAK1 activates or gives rise to (+) Cortactin; PIP5K1C
- PAK1 promotes (+) regulation of cell-cell adhesion (process); lamellipodium assembly (process)
- PIP5K1C activates or gives rise to (+) PI-4-5-P2
- GRIA2 promotes (+) regulation of synapse organization (process)
- FER activates or gives rise to (+) Cortactin; PTPN1
- CDH2 is released or formed from PTPN1, N-cadherin/Ca2+/p120 catenin/beta catenin/alpha catenin
- Cortactin promotes (+) regulation of cell-cell adhesion (process)
- FGFR1 activates or gives rise to (+) PLCG1
- FGFR1 suppresses (-) apoptosis (process)
- PLCG1 activates or gives rise to (+) IP3
- N-cadherin/p120 catenin/beta catenin-gamma catenin/alpha catenin activates or gives rise to (+) N-cadherin/Ca2+/p120 catenin/beta catenin-gamma catenin/alpha catenin
- GJA1 promotes (+) gap junction assembly (process)
- RAC1-CDC42/GTP activates or gives rise to (+) MAPK8
- MAPK8 suppresses (-) myoblast differentiation (process)
- RhoA/GTP activates or gives rise to (+) ROCK1
- RhoA/GTP promotes (+) myoblast differentiation (process)
- ROCK1 activates or gives rise to (+) myosin II complex
- myosin II complex promotes (+) adherens junction organization (process)

Genes (25): AXIN1, CALM1, CAMK4, CDH2, CNR1, CTNNA1, CTNNB1, CTNND1, DCTN1, FER, FGFR1, GAP43, GJA1, GRIA2, GSN, KIF5B, LRP5, MAPK8, MAPRE1, PAK1, PIP5K1C, PLCG1, PTPN1, RAC1, ROCK1